Lifestyles of phage λ.A
Host responses influence on the induction of lambda prophage. Assaf Rokney, et al. Mol Microbiol. 2008 Apr 1;68(1):29-36. PMC2327240, F1

Lifestyles of phage λ.A. A cell infected with phage may follow the lytic or lysogenic response. The lysogenic state can be maintained indefinitely (prophage shown in red), occasionally cured and become non-lysogen or induced leading to lytic development.B. A schematic diagram showing the key regulatory elements in the lytic and lysogenic response. In both the lytic and lysogenic response, early transcription of N and Cro take place. In the lytic pathway, the delayed early transcripts lead to the accumulation of Q, which activates late gene expression (head and tail genes and lysis functions). CII activity is maintained below a detectable level (this work). In contrast, during the lysogenic response, CII activity dominates the network. High levels of CII, which are stabilized by CIII, lead to the activation of transcription from the pI, pE and paQ promoters. The inhibition of Q expression by the transcript initiated at the paQ promoter prevents late gene expression. Promoters are shown in green, phage functions in orange, antisense RNA in purple and lysogenic, and lytic pathways are shown in blue and red respectively (adapted from ). The threshold effect on Q activity is shown as a black T.
